Regulon: UxuR regulon
Species: Lactococcus lactis subsp. lactis Il1403
Database: RegPrecise 3
Biological process: Glucuronate utilization
Effector: Glucuronate
Regulator family: GntR/Others
Regulator locus tag: L0240
Regulog: UxuR - Streptococcaceae
Regulator type: Transcription factor
Size: 8 genes in 2 operons
Method: comparative genomics reconstruction; positions are relative to the first gene's start codon

Regulated operons:
Operon uxuB-uxuA-uxuT-yqhA-uxaC-kdgK-kdgA
  Site: AAACTGATATATCACTTT at -39 (score 7)
  uxuB (L0241): D-mannonate oxidoreductase (EC 1.1.1.57)
  uxuA (L0020): Mannonate dehydratase (EC 4.2.1.8)
  uxuT (L0023): Predicted oligogalacturonide transporter
  yqhA (L74167): Predicted aldose epimerase
  uxaC (L0019): Uronate isomerase (EC 5.3.1.12)
  kdgK (L0021): 2-dehydro-3-deoxygluconate kinase (EC 2.7.1.45)
  kdgA (L0022): 2-dehydro-3-deoxyphosphogluconate aldolase (EC 4.1.2.14)
Operon uxuR
  Site: AAAGTGATATATCAGTTT at -147 (score 7)
  uxuR (L0240): Glucuronate utilization transcriptional regulator UxuR, GntR family
